Putative type II secretion system protein D (gspD, b3325, UniProt P45758)

Organism: Escherichia coli K-12 MG1655
General function: protein secretion by the type II secretion system
Specific function: Involved in a type II secretion system (T2SS, formerly general secretion pathway, GSP) for the export of proteins.

Pathways:
Operon: General Secretory pathway (PW000992)

Gene Ontology:
Function: cell outer membrane; protein secretion by the type II secretion system; protein transporter activity; type II protein secretion system complex